Receptor: Il20ra
Organism: Mus musculus
Protein name: Interleukin-20 receptor subunit alpha

Ligands in cell-cell communication lists:
Il20 (Interleukin-20): listed by Baccin 2020, Cain 2020, CellTalkDB, ConnectomeDB2025, NicheNet v1, OmniPath ligrecextra, Skelly 2018, Yuzwa 2016; inferred from the human pair; stimulation; Interleukin; secreted ligand; curators' verdict: not expressed; PMID 12974481, 11163236, 11564763, 12351624, 14580208, 22802649, 17208301, 23331499
Il19 (Interleukin-19): listed by Baccin 2020, Cain 2020, CellTalkDB, ConnectomeDB2025, NicheNet v1, OmniPath ligrecextra, Skelly 2018; inferred from the human pair; stimulation; Interleukin; secreted ligand; curators' verdict: not expressed; PMID 12974481, 11564763, 12351624, 23331499, 17208301, 18988627
Il24 (Interleukin-24): listed by Baccin 2020, Cain 2020, CellTalkDB, ConnectomeDB2025, NicheNet v1, Skelly 2018, Yuzwa 2016; inferred from the human pair; Interleukin; secreted ligand; curators' verdict: not expressed; PMID 12974481, 11564763, 11706020, 12351624, 20061404
Il22 (Interleukin-22): listed by LIANA mouse consensus, NicheNet v1; predicted
A0A0R4J1N5: listed by OmniPath ligrecextra; stimulation; PMID 11706020, 23331499, 12974481, 17208301, 11564763
Copa (Coatomer subunit alpha): listed by Yuzwa 2016
IL26: listed by Yuzwa 2016
Iltifb: listed by LIANA mouse consensus